Organism: Rhodopseudomonas palustris (strain BisB5)

Sub-pathway: D-ribose 5-phosphate from D-ribulose 5-phosphate (non-oxidative stage)
Step 1 of 1: Ribose-5-phosphate isomerase A, gene rpiA (RPD_2055), UniProt Q139E9, EC 5.3.1.6
  aldehydo-D-ribose 5-phosphate = D-ribulose 5-phosphate [RHEA:14657]
  Function: Catalyzes the reversible conversion of ribose-5-phosphate to ribulose 5-phosphate.
  Evidence for the pathway: by sequence model

Pathway: pentose phosphate pathway (carbohydrate degradation) in Rhodopseudomonas palustris (strain BisB5).
